XAB2: innate immunity interactions
Curated in InnateDB. Organism: Homo sapiens.

SUZ12 interacts with XAB2 (physical association). anti bait coimmunoprecipitation, epithelial cell, prostate gland, PMID 24457600; affinity chromatography technology, PMID 24457600